Human epidermal growth receptor family members, the PI3K/Akt pathway, and targeted drugs
An updated review of gastric cancer in the next-generation sequencing era: Insights from bench to bedside and vice versa. Hiroyuki Yamamoto, et al. World J Gastroenterol. 2014 Apr 14;20(14):3927-3937. PMC3983448, Figure 4

Human epidermal growth receptor family members, the PI3K/Akt pathway, and targeted drugs. HER: Human epidermal growth receptor; NK: Natural killer; IGF1R: α-insulin-like growth factor 1-receptor; EGFR: Epidermal growth factor receptor; PI3K: Phosphatidylinositol-3-kinase; PTEN: Phosphatase and tensin homologue.

Possible Homo sapiens genes, matched automatically to the figure's text: EGFR, IGF1R, PTEN, MTOR, MT-CO2, CCR4
